Compound: Myosmine
KEGG compound C10160

Properties
Formula: C9H10N2
Exact mass: 146.0844
Mol weight: 146.19

Classification
Phytochemical compounds > Alkaloids > Alkaloids derived from nicotinic acid > Pyridine alkaloids

Cross-references
CAS: 532-12-7
PubChem: 12346
KNApSAcK: C00002056
NIKKAJI: J11.722F
